SFI on podocyte INSR and eNOS proteins in the IR signaling pathway
Safflower injection against obesity-induced mice podocyte injury by improving insulin resistance through increasing renal INSR and eNOS expression. Zhaodi Han, et al. Ren Fail. 2025 Apr 21;47(1). PMC12016271, F10

Effects of SFI on podocyte INSR and eNOS proteins in the IR signaling pathway. Akt: protein kinase B; eNOS: endothelial nitric oxide synthase; INSR: insulin receptor; IRS-1: insulin receptor substrate-1; NO: nitric oxide; PI3K: phosphoinositide 3-kinase; SFI: safflower injection

Automatic matches of the figure's words to Homo sapiens gene names (unchecked): INSR, IRS1, SF
